RHEA:60084: 3beta-hydroxysteroid-4beta-carboxylate 3-dehydrogenase (decarboxylating)

Enzyme classification: EC 1.1.1.417, 3beta-hydroxysteroid-4beta-carboxylate 3-dehydrogenase (decarboxylating)
Equation: a 3beta-hydroxy-4alpha-methylsteroid-4beta-carboxylate + NAD(+) = a 4alpha-methyl-3-oxosteroid + CO2 + NADH
Left side:
- a 3beta-hydroxy-4alpha-methylsteroid-4beta-carboxylate [3β-hydroxy-4α-methylsteroid-4β-carboxylate]: CHEBI:143569; formula C21H32O3R, charge -1; SMILES *C1CCC2C3CCC4C(C)(CC[C@H](O)[C@]4(C)C(=O)[O-])C3CCC12C
- NAD(+) [NAD(1−)]: CHEBI:57540; formula C21H26N7O14P2, charge -1; SMILES NC(=O)c1ccc[n+]([C@@H]2O[C@H](COP(=O)([O-])OP(=O)([O-])OC[C@H]3O[C@@H](n4cnc5c(N)ncnc54)[C@H](O)[C@@H]3O)[C@@H](O)[C@H]2O)c1
Right side:
- a 4alpha-methyl-3-oxosteroid [4α-methyl-3-oxosteroid]: CHEBI:143570; formula C20H31OR, charge 0; SMILES *C1CCC2C3CCC4[C@H](C)C(=O)CCC4(C)C3CCC12C
- CO2 [carbon dioxide]: CHEBI:16526; formula CO2, charge 0; SMILES O=C=O
- NADH [NADH(2−)]: CHEBI:57945; formula C21H27N7O14P2, charge -2; SMILES NC(=O)C1=CN([C@@H]2O[C@H](COP(=O)([O-])OP(=O)([O-])OC[C@H]3O[C@@H](n4cnc5c(N)ncnc54)[C@H](O)[C@@H]3O)[C@@H](O)[C@H]2O)C=CC1
Reaction SMILES (left to right): *C1CCC2C3CCC4C(C)(CC[C@H](O)[C@]4(C)C(=O)[O-])C3CCC12C.NC(=O)C1=CC=C[N+]([C@@H]2O[C@H](COP(=O)([O-])OP(=O)([O-])OC[C@H]3O[C@@H](N4C=NC5=C4N=CN=C5N)[C@H](O)[C@@H]3O)[C@@H](O)[C@H]2O)=C1>>*C1CCC2C3CCC4[C@H](C)C(=O)CCC4(C)C3CCC12C.O=C=O.NC(=O)C1=CN([C@@H]2O[C@H](COP(=O)([O-])OP(=O)([O-])OC[C@H]3O[C@@H](N4C=NC5=C4N=CN=C5N)[C@H](O)[C@@H]3O)[C@@H](O)[C@H]2O)C=CC1
Status: approved, chemically balanced.
Gene Ontology function: GO:0102175 3-beta-hydroxysteroid dehydrogenase (NAD+)/C4-decarboxylase activity
Cross-references: MetaCyc RXN-20109; KEGG R12361
Specific form of: a 3beta-hydroxysteroid-4alpha-carboxylate + NAD(+) = a 3-oxosteroid + CO2 + NADH (RHEA:34775)
General form of 1 reaction(s):
- 4beta-carboxy-4alpha-methyl-5alpha-cholesta-8,24-dien-3beta-ol + NAD(+) = 3-dehydro-4alpha-methylzymosterol + CO2 + NADH (RHEA:60092)

Enzymes curated in Swiss-Prot (1 proteins, 1 organisms):
- Methylococcus capsulatus (strain ATCC 33009 / NCIMB 11132 / Bath): sdmB, Sterol demethylase protein B (Q60A54; experimental; PMID:29784781)

Literature: PMID:29784781
